Descarbamoylnovobiocin (cpd09219) in ModelSEED biochemistry

formula C30H34NO10, charge -1, mass 568.0; SMILES CO[C@@H]1[C@@H](O)[C@@H](O)[C@H](Oc2ccc3c(O)c(NC(=O)c4ccc([O-])c(CC=C(C)C)c4)c(=O)oc3c2C)OC1(C)C; InChIKey UZHGFJZFJRMSOS-NANZAVOOSA-M

Synonyms: 7-{[(2R,3R,4S,5R)-3,4-dihydroxy-5-methoxy-6,6-dimethyltetrahydro-2H-pyran-2-yl]oxy}-3-{[4-hydroxy-3-(3-methylbut-2-en-1-yl)benzoyl]amino}-8-methyl-2-oxo-2H-chromen-4-olate; decarbamoylnovobiocin; decarbamoylnovobiocin(1-); novclobiocin 104

KEGG C12476; MetaCyc CPD-15419, CPD-25609; ChEBI 73955

Formed in:
- S-Adenosyl-L-methionine + Desmethyldescarbamoylnovobiocin <=> S-Adenosyl-homocysteine + H+ + Descarbamoylnovobiocin (rxn04587, EC 2.1.1.285)
- S-Adenosyl-L-methionine + Novclobiocin 105 <=> S-Adenosyl-homocysteine + H+ + Descarbamoylnovobiocin (rxn58905)
Consumed in:
- Carbamoylphosphate + Descarbamoylnovobiocin => Phosphate + Novobiocin (rxn04588, EC 2.1.3.12)
- Descarbamoylnovobiocin + 1H-pyrrole-2-carbonyl-[CloN1 prolyl-carrier protein] <=> 5'''-demethylclorobiocin + a holo-[CloN1 prolyl-carrier protein] (rxn57913)